# Dual specificity tyrosine-phosphorylation-regulated kinase 3 (gene DYRK3, UniProt O43781, HMDBP08712, locus 1q32.1); also called REDK, Regulatory erythroid kinase

Organism: Homo sapiens
EC: 2.7.12.1
Location: Nucleus
General function: Involved in protein kinase activity
Specific function: Negative regulator of EPO-dependent erythropoiesis, may place an upper limit on red cell production during stress erythropoiesis. Inhibits cell death due to cytokine withdrawal in hematopoietic progenitor cells. May act by regulating CREB/CRE signaling
Domains: Pkinase (PF00069)

## Associated metabolites
Magnesium; Adenosine triphosphate; ADP

## Gene Ontology
Function: protein serine/threonine kinase activity; protein kinase activity; transferase activity; atp binding; transferase activity, transferring phosphorus-containing groups; kinase activity; nucleoside binding; purine nucleoside binding; catalytic activity; binding; adenyl nucleotide binding; adenyl ribonucleotide binding
Process: protein amino acid phosphorylation; metabolic process; phosphorylation; phosphate metabolic process; phosphorus metabolic process; cellular metabolic process

## References
PMID 15489334, PMID 15592455, PMID 16710414, PMID 18083107, PMID 19534553, PMID 17344846, PMID 9748265, PMID 9845759, PMID 10779429